EC 1.14.14.139: 5beta-cholestane-3alpha,7alpha-diol 12alpha-hydroxylase (BRENDA)
Synonyms: 12-alpha-hydroxylase, 12alpha-hydroxylase CYP8B1, 12alpha-hydroxylase gene, 5beta-cholestane-3alpha,7alpha-diol 12alpha-monooxygenase, 7alpha-hydroxy-4-cholest-3-on3 12alpha-monooxygenase, 7alpha-hydroxy-4-cholesten-3-one 12alpha-monooxygenase, CYP12, CYP8B1, cytochrome P-450 LM4, cytochrome P450 8B1, EC 1.14.13.95, EC 1.14.13.96, EC 1.14.18.8, HCO 12alpha-hydroxylase, More, sterol 12alpha hydroxylase, sterol 12alpha-hydroxylase, sterol 12alpha-hydroxylase CYP8B1, sterol 12alpha-hydroxylase/CYP8b1
KEGG pathways: Primary bile acid biosynthesis
MetaCyc pathways: bile acid biosynthesis, neutral pathway

Protein:
- Homo sapiens, Mus musculus, Rattus norvegicus, Oryctolagus cuniculus, Sus scrofa [Jahan 2005, Yang 2004, Andersson 1998, Andersson 1999, Yang 2002, Lundell 2003, Kimura 1988, Vlahcevic 2000, Wang 2005, Hansson 1980, Murakami 1982, Ishida 1992, Eggertsen 1996, del Castillo-Olivares 2000, Zhang 2001, Gustafsson 1985, Noshiro 1985, Wang 2007, Abrahamsson 2005, Ellis 2006, Lundell 2008, Li 2007, Zollner 2007, Lee 2008, Sanyal 2007]
- further papers [Pathak 2013]
- 10-weeks-old male C75BL/6 mice; Mus musculus [Chen 2005]
- 5-weeks-old male Wistar rats; Rattus norvegicus [Chen 2005]
- C57BL/6J and CASA/Rk mice, and a hybrid of both; Mus musculus [Sehayek 2006]
- CYP8B1 enzyme activity is absent in HNF4alphaDELTAL mice; Mus musculus [Inoue 2006]
- female Sprague-Dawley rats; Rattus norvegicus [Wooton-Kee 2008]
- male C75B1/6 mice; Mus musculus [Murphy 2005]
- pregnant Wistar rats; Rattus norvegicus [Liu 2008]

Natural substrates and products:
- CYP8B1 is reportedly regulated by PPARalpha, overview; Mus musculus, Homo sapiens [Li 2007]
- HNF4alpha directly binds to the promoter region of the mouse cyp8b1 and positively regulates its expression. CYP8B1 enzyme activity is absent in HNF4alphaDELTAL mice; Mus musculus [Inoue 2006]
- IL-1beta inhibits CYP8B1 gene transcription via a mitogen-activated protein kinase/c-Jun NH2-terminal kinase pathway that inhibits HNF4alpha gene expression and its DNA-binding ability. This mechanism may play an important role in the adaptive response to inflammatory cytokines and the protection of the liver during cholestasis; Homo sapiens [Jahan 2005]
- bile acids repress human CYP8B1 transcription by reducing the transactivation activity of HNF4alpha through interaction of HNF4alpha with SHP and reduction of HNF4alpha expression in the liver; Homo sapiens [Zhang 2001]
- key enzyme in cholic acid biosynthesis; Sus scrofa [Lundell 2003]
- key enzyme of the bile acid biosynthetic pathway. It regulates the composition of bile acids in bile, i.e. ratio between cholic acid and chenodeoxycholic acid. Bile acids inhibit CYP8B1 gene transcription by inducing alpha-fetoprotein transcription factor and inhibiting HNF4alpha expression; Rattus norvegicus [Yang 2002]
- specific enzyme required for cholic acid synthesis. The levels of this enzyme determine the ratio of cholic acid to chenodeoxycholic acid and thus the hydrophobicity of the circulating bile acid pool; Rattus norvegicus [del Castillo-Olivares 2000]
- sterol regulatory element binding proteins 1a and 1c enhance transcription of the CYP8B1 gene through binding to sterol regulatory element. Cholesterol loading reduces sterol regulatory element binding proteins 1 mRNA expression in addition to reducing functional sterol regulatory element binding proteins 1 protein, and results in decreasing CYP8B1 gene transcription; Mus musculus, Rattus norvegicus [Yang 2004]
- the enzyme expression is not affected by primary biliary cirrhosis; Homo sapiens [Zollner 2007]
- the enzyme is involved in bile acid synthesis, critical importance for the composition of bile acids formed in the liver, regulated by thyroid hormone at the mRNA level; Rattus norvegicus [Andersson 1999]
- the enzyme is involved in trihydroxy bile acid metabolism and cholic acid synthesis from cholesterol, overview; Mus musculus, Homo sapiens, Rattus norvegicus, Sus scrofa, Oryctolagus cuniculus [Lundell 2008]
- the enzyme is required for biosynthesis of cholic acid. CYP8b1 is transcriptionally down-regulated by hydrophobic but not hydrophilic bile acids. Cholesterol feeding and a single thyroid hormone injection repress CYP8b1 in face of cholesterol 7alpha-hydroxylase specific activities; Rattus norvegicus [Vlahcevic 2000]
- variation in the ratio between cholic acid and chenodeoxycholic acid in human bile are not due to polymorphisms in gene CYP8B1, overview; Homo sapiens [Abrahamsson 2005]
- while Cyp8b1 repression by the nuclear bile acid receptor FXR is also intact in mice deficient for liver receptor homolog 1, LRH-1, in hepatocytes, basal CYP8B1 mRNA levels are significantly decreased and there are corresponding changes in the composition of the bile acid pool. Liver receptor homolog 1, LRH-1, is either not involved in the feedback regulation of bile acid synthesis or is compensated for by other factors; Mus musculus [Lee 2008]
- 5beta-cholestan-3alpha,7alpha-diol + [reduced NADPH-hemoprotein reductase] + O2 -> 5beta-cholestan-3alpha,7alpha,12alpha-triol + [oxidized NADPH-hemoprotein reductase] + H2O; Mus musculus, Homo sapiens, Rattus norvegicus, Sus scrofa, Oryctolagus cuniculus [Lundell 2008, Li 2007]
- 5beta-cholestan-3alpha,7alpha-diol + [reduced NADPH-hemoprotein reductase] + O2 -> 5beta-cholestan-3alpha,7alpha,12alpha-triol + [oxidized NADPH-hemoprotein reductase] + H2O (a key step in bile acid synthesis); Mus musculus [Lee 2008]
- 5beta-cholestan-3alpha,7alpha-diol + [reduced NADPH-hemoprotein reductase] + O2 -> 5beta-cholestan-3alpha,7alpha,12alpha-triol + [oxidized NADPH-hemoprotein reductase] + H2O (activation of farnesoid X receptor FXR initiates a feedback regulatory loop via induction of small heterodimer partner, SHP, which suppresses liver receptor homolog 1, LRH-1, and HNF4alpha dependent expression of sterol 12alpha hydroxylase, CYP8B1, overview); Homo sapiens [Sanyal 2007]
- 5beta-cholestan-3alpha,7alpha-diol + [reduced NADPH-hemoprotein reductase] + O2 -> 5beta-cholestan-3alpha,7alpha,12alpha-triol + [oxidized NADPH-hemoprotein reductase] + H2O (the enzyme is involved in bile acid synthesis, repression of bile acid synthesis and induction of basolateral bile acid export may represent adaptive mechanisms to limit bile acid burden in chronic cholestasis, but the changes do not sufficiently counteract cholestatic liver damage, overview); Homo sapiens [Zollner 2007]
- 7alpha-hydroxycholest-4-en-3-one + NADPH + H+ + O2 -> 7alpha,12alpha-dihydroxycholest-4-en-3-one + NADP+ + H2O (key enzyme for the formation of cholic acid); Rattus norvegicus [Kimura 1988]
- 7alpha-hydroxycholest-4-en-3-one + NADPH + H+ + O2 -> 7alpha,12alpha-dihydroxycholest-4-en-3-one + NADP+ + H2O (microsomal enzyme activity was markedly elevated by starvation or streptozotocin administration to the animals); Oryctolagus cuniculus [Ishida 1992]
- cholesterol + [reduced NADPH-hemoprotein reductase] + O2 -> 12-hydroxycholesterol + [oxidized NADPH-hemoprotein reductase] + H2O; Mus musculus, Rattus norvegicus, Homo sapiens [Chen 2005, Abrahamsson 2005]
- cholesterol + [reduced NADPH-hemoprotein reductase] + O2 -> 12-hydroxycholesterol + [oxidized NADPH-hemoprotein reductase] + H2O (dietary cholsterol and cholic acid have an influence of enzyme regulation); Mus musculus [Murphy 2005]
- cholesterol + [reduced NADPH-hemoprotein reductase] + O2 -> 12-hydroxycholesterol + [oxidized NADPH-hemoprotein reductase] + H2O (the enzyme channels bile acid precursors into cholic acid, but is not affected on mRNA and protein levels by increased cholic acid or reduced beta-muricholic acid levels, overview); Mus musculus [Sehayek 2006]
- cholesterol + [reduced NADPH-hemoprotein reductase] + O2 -> 12-hydroxycholesterol + [oxidized NADPH-hemoprotein reductase] + H2O (the enzyme is necessary for the synthesis of cholic acid); Mus musculus [Wang 2007]
- cholesterol + [reduced NADPH-hemoprotein reductase] + O2 -> 12-hydroxycholesterol + [oxidized NADPH-hemoprotein reductase] + H2O (thyroid hormone triiodothyronine has a regulatory function on the enzyme expressiona and bile acid metabolism, overview); Homo sapiens [Ellis 2006]

Substrates and products:
- 5beta-cholestan-3alpha,7alpha-diol + [reduced NADPH-hemoprotein reductase] + O2 -> 5beta-cholestan-3alpha,7alpha,12alpha-triol + [oxidized NADPH-hemoprotein reductase] + H2O; Homo sapiens, Mus musculus [Zollner 2007, Lee 2008, Sanyal 2007]
- 5beta-cholestane-3alpha,7alpha-diol + [reduced NADPH-hemoprotein reductase] + O2 -> 5beta-cholestane-3alpha,7alpha,12alpha-triol + [oxidized NADPH-hemoprotein reductase] + H2O; Oryctolagus cuniculus [Hansson 1980]
- 7alpha-hydroxycholest-4-en-3-one + NADH + H+ + O2 -> 7alpha,12alpha-dihydroxycholest-4-en-3-one + NAD+ + H2O (reaction with NADH shows 15% of the activity with NADPH); Rattus norvegicus [Noshiro 1985]
- 7alpha-hydroxycholest-4-en-3-one + NADPH + H+ + O2 -> 7alpha,12alpha-dihydroxycholest-4-en-3-one + NADP+ + H2O; Oryctolagus cuniculus, Rattus norvegicus, Mus musculus [Andersson 1998, Kimura 1988, Murakami 1982, Ishida 1992, Eggertsen 1996]
- 7alpha-hydroxycholest-4-en-3-one + NADPH + H+ + O2 -> 7alpha,12alpha-dihydroxycholest-4-en-3-one + NADP+ + H2O (NADPH is the preferred electron source); Rattus norvegicus [Noshiro 1985]
- cholesterol + [reduced NADPH-hemoprotein reductase] + O2 -> 12-hydroxycholesterol + [oxidized NADPH-hemoprotein reductase] + H2O; Mus musculus, Homo sapiens [Murphy 2005, Wang 2007, Sehayek 2006, Ellis 2006]

Cofactors:
- cytochrome (a cytochrome P450 enzyme); Rattus norvegicus, Oryctolagus cuniculus [Lundell 2008]
- cytochrome b5 (omission of cytochrome b5 resulted in 40% loss of activity); Oryctolagus cuniculus [Ishida 1992]
- cytochrome P-450; Rattus norvegicus, Oryctolagus cuniculus [Andersson 1999, Hansson 1980, Murakami 1982, Eggertsen 1996]
- cytochrome P450 (a cytochrome P450 enzyme); Mus musculus, Homo sapiens, Sus scrofa [Lundell 2008]
- cytochrome P450 (omission results in complete loss of activity); Oryctolagus cuniculus [Ishida 1992]
- NADH (15% of the activity with NADPH); Rattus norvegicus [Noshiro 1985]
- NADPH; Oryctolagus cuniculus, Rattus norvegicus, Mus musculus [Andersson 1998, Kimura 1988, Murakami 1982, Ishida 1992, Eggertsen 1996]
- NADPH (preferred electron source); Rattus norvegicus [Noshiro 1985]

Metals and ions:
- Fe2+ (a cytochrome P450 enzyme); Mus musculus, Homo sapiens, Rattus norvegicus, Sus scrofa, Oryctolagus cuniculus [Lundell 2008]

Activators (+):
- NADPH-cytochrome P-450 reductase, EC 1.6.2.4, is required for maximal activity; Oryctolagus cuniculus [Murakami 1982, Ishida 1992]
- feeding of cholic acid, taurine, or cholesterol does not affect expression of CYP8B1; Rattus norvegicus [Chen 2005]
- feeding of taurine alone has no effect on enzyme expression; Mus musculus [Chen 2005]
- hepatocyte nuclear factor 4a strongly induces the enzyme, the enzyme expression is induced by soybean isoflavones, e.g. genistein, daidzein, and glycitein, in both female and male mice, intake of soy isoflavones plus fenofibrate does not increase CYP8B1 mRNA levels in females, whereas there was an obvious upregulation in males, presence of PPARa inhibits isoflavone upregulation of CYP8B1 in cotransfected HepG2 cells, mechanism modeling, overview; Mus musculus [Li 2007]
- hepatocyte nuclear factor 4a strongly induces the enzyme, the enzyme expression is induced by soybean isoflavones, e.g. genistein, daidzein, and glycitein, presence of PPARa inhibits isoflavone upregulation of CYP8B1 in cotransfected HepG2 cells, mechanism modeling, overview; Homo sapiens [Li 2007]

Inhibitors (-):
- cholate supresses enzyme expression; Mus musculus [Wang 2007]
- cholic acid suppresses expression of CYP8B1; Mus musculus [Murphy 2005]
- enzyme expression is repressed by the nuclear bile acid receptor FXR; Mus musculus [Lee 2008]
- feeding of cholic acid suppresses expression of CYP8B1, the effect is partly reversed by taurine, feeding of taurine alone has no effect on enzyme expression; Mus musculus [Chen 2005]
- feeding of cholic acid, taurine, or cholesterol does not affect expression of CYP8B1; Rattus norvegicus [Chen 2005]
- the enzyme expression is suppressed by cholesterol, bile acids, and insulin via activation of small heterodimer partner, a universal repressor, by ligand-bound farnesoid x receptor; Homo sapiens, Mus musculus [Li 2007]
- thyroid hormone triiodothyronine, i.e. T3, supresses enzyme expression in vivo; Homo sapiens [Ellis 2006]
- 5beta-cholestane-3alpha,7alpha,12alpha-triol (0.066 mM, 62% inhibition); Oryctolagus cuniculus [Murakami 1982]
- 5beta-cholestane-3alpha,7alpha-diol (0.066 mM, 30% inhibition); Oryctolagus cuniculus [Murakami 1982]
- Emulgen 913 (0.1% w/v, complete inhibition); Oryctolagus cuniculus [Murakami 1982]
- MgCl2 (1 mM, 10% inhibition); Oryctolagus cuniculus [Murakami 1982]

KM:
- 0.027 mM for 7alpha-hydroxycholest-4-en-3-one; Oryctolagus cuniculus [Murakami 1982]

Specific activity:
- 0.000885 µmol/min/mg (liver microsome); Rattus norvegicus [Noshiro 1985]
- 0.484 µmol/min/mg; Oryctolagus cuniculus [Ishida 1992]

Expression:
- down-regulated (CYP8B1 mRNA levels show a diurnal rhythm, decrease during the day and reaching the lowest levels 2 h into the dark cycle); Mus musculus [Pathak 2013]
- down-regulated (in mice deficient for liver receptor homolog LRH-1, basal CYP8B1 mRNA levels are significantly decreased. CYP8B1 repression by farnesoid X receptor FXR is intact in mice deficient for LRH-1 in hepatocytes); Mus musculus [Lee 2008]
- down-regulated (neonatal dexamethasone administration disturbs development of gene expression pattern into adulthood, the ratio of Cyp7a1/Cyp8b1 mRNA level, which is markedly increased at 4 weeks of age in the control group, shows a delayed increase at 8 weeks of age in the dexamethasone-treated animals); Rattus norvegicus [Liu 2008]
- up-regulated (adenovirus-mediated gene transduction of retinoic acid-related orphan receptor alpha to mice strongly induces CYP8B1 expression (2.5fold)); Mus musculus [Pathak 2013]
- up-regulated (dexamethasone administration results in significantly increased hepatic gene expression of Cyp8B1 in 2 days old rats compared with age-matched controls. In control animals, hepatic Cyp8b1 gene expression increases from 4 weeks onward and reaches to its maximal level at about 24 weeks of age); Rattus norvegicus [Liu 2008]
- up-regulated (dexomethasone acutely induces hepatic mRNA levels of cholesterol 7alpha-hydrol Cyp6a1, cholesterol 27-hydrolase Cyp27, and in particular sterol 12alpha-hydrolase Cyp8b1. Neonatal dexomethasone administration leads to increased biliary lipid secretion, decreased Cyp8b1 mRNA expression and a 3fold higher Cyp7a1/Cyp8b1 mRNA ratio in rats at week 8); Rattus norvegicus [Liu 2008]

Localisation:
- cytoplasm; Homo sapiens [Wang 2005]
- microsome; Oryctolagus cuniculus, Rattus norvegicus, Mus musculus, Homo sapiens [Andersson 1998, Andersson 1999, Kimura 1988, Hansson 1980, Murakami 1982, Noshiro 1985, Murphy 2005, Wang 2007, Sehayek 2006, Chen 2005, Ellis 2006]
- microsome (no change in Cyp8b1 mRNA or protein expression at day 10 postpartum lactating dams); Rattus norvegicus [Wooton-Kee 2008]
- mitochondrion; Homo sapiens [Gustafsson 1985]

Source tissue:
- hepatocyte; Mus musculus [Pathak 2013]
- hepatocyte (mainly expressed in); Homo sapiens [Wang 2005]
- hepatocyte (primary); Homo sapiens, Mus musculus [Ellis 2006, Li 2007]
- liver; Homo sapiens, Oryctolagus cuniculus, Rattus norvegicus, Mus musculus [Jahan 2005, Andersson 1998, Andersson 1999, Yang 2002, Wang 2005, Hansson 1980, Murakami 1982, Noshiro 1985, Murphy 2005, Sehayek 2006, Chen 2005, Abrahamsson 2005, Ellis 2006, Wooton-Kee 2008, Liu 2008]
- liver (activity in diabetic group is about half of the activity in the normal group); Rattus norvegicus [Kimura 1988]
- liver (enzyme expression pattern within the liver architecture, zonal distribution pattern, overview); Mus musculus [Wang 2007]
- liver (enzyme is expressed in a development-dependent fashion, expression appears restricted to the early fetal stages); Sus scrofa [Lundell 2003]
- liver (exclusively expressed in); Oryctolagus cuniculus [Eggertsen 1996]
- liver (fetal); Homo sapiens [Gustafsson 1985]
- liver (the enzyme expression is not affected by primary biliary cirrhosis); Homo sapiens [Zollner 2007]

Post-translational modification:
- immunoblotting experiment show no correlation between the enzyme activity and the amount of protein, suggesting that post-translational modification may occur; Oryctolagus cuniculus [Ishida 1992]

Variants:
- construction of CYP8B1 null mice which show increased expression of cholesterol 7alpha-hydroxylase, CYP7A1, EC 1.14.13.17; Mus musculus [Wang 2007]
- construction of male CYP8B1 knockout mice, the mutant mice show increased cholesterol synthesis with normal diet, and decreased cholesterol absorption under cholesterol diet and feeding of cholic acid, they accumulate less cholesteryl esters compared to wild-type mice, phenotype, overview; Mus musculus [Murphy 2005]
- screening for genetic polymorphisms of gene CYP8B1, overview; Homo sapiens [Abrahamsson 2005]

Subunits:
- x * 50000, SDS-PAGE; Oryctolagus cuniculus [Ishida 1992]

Molecular weight:
- 50000 Da (x * 50000, SDS-PAGE); Oryctolagus cuniculus [Ishida 1992]
- 56000 Da (non-denaturing PAGE); Oryctolagus cuniculus [Murakami 1982]

pH optimum:
- 6.7-7; Oryctolagus cuniculus [Murakami 1982]

pH range:
- 6-7.5 (pH 6.0: about 40% of maximal activity, pH 7.5: about 65% of maximal activity); Oryctolagus cuniculus [Murakami 1982]

Stability:
- stabilized at least 4 weeks under high buffer concentrations such as 300 mM phosphate buffer; Oryctolagus cuniculus [Murakami 1982]

Cloning:
- expression analysis in healthy livers and liver with primary biliary cirrhosis; Homo sapiens [Zollner 2007]
- expression analysis in response to soy bean isoflavones, transient expression in Hep-G2 cells; Mus musculus, Homo sapiens [Li 2007]
- expression analysis, transcription factor G protein pathway suppressor 2, GPS2, affects CYP8B1 expression, mediated by direct interactions with LRH-1 and HNF4alpha, while the small heterodimer partner, SHP, does not affect the expression, Identification of a functional FXR response element in the human CYP8B1 promoter, regulation mechanism, overview; Homo sapiens [Sanyal 2007]
- expression in COS cells; Oryctolagus cuniculus [Andersson 1998]
- expression in COS-7 cells; Rattus norvegicus [Andersson 1999]
- gene CYP8B1, expression analysis in liver tissues of wild-type, regulation of gene expression, overview; Mus musculus [Wang 2007]
- gene CYP8B1, genotyping of different strains of mice, e.g. C57BL/6J and CASA/Rk mice, and a hybrid of both; Mus musculus [Sehayek 2006]
- genetic structure and phylogenetic analysis; Mus musculus, Homo sapiens, Rattus norvegicus, Sus scrofa, Oryctolagus cuniculus [Lundell 2008]
- transfection of COS-M6 cells with the coding part of the cDNA; Oryctolagus cuniculus [Eggertsen 1996]

Purification:
- partially; Oryctolagus cuniculus [Andersson 1998]

Names used:
- the enzyme belongs to the CYP8B subfamily; Mus musculus, Homo sapiens, Rattus norvegicus, Sus scrofa, Oryctolagus cuniculus [Lundell 2008]
- 12-alpha-hydroxylase; Mus musculus, Homo sapiens [Li 2007]
- 12alpha-hydroxylase CYP8B1; Rattus norvegicus [Andersson 1999]
- 12alpha-hydroxylase gene; Rattus norvegicus [Yang 2002]
- 5beta-cholestane-3alpha,7alpha-diol 12alpha-monooxygenase; Homo sapiens [Zhang 2001]
- 7alpha-hydroxy-4-cholest-3-on3 12alpha-monooxygenase; Oryctolagus cuniculus [Eggertsen 1996]
- 7alpha-hydroxy-4-cholesten-3-one 12alpha-monooxygenase; Oryctolagus cuniculus [Murakami 1982]
- CYP12; Oryctolagus cuniculus [Eggertsen 1996]
- CYP8B1; Homo sapiens, Rattus norvegicus, Sus scrofa, Mus musculus, Oryctolagus cuniculus [Jahan 2005, Yang 2002, Lundell 2003, Vlahcevic 2000, Wang 2005, Zhang 2001, Inoue 2006, Murphy 2005, Wang 2007, Sehayek 2006, Chen 2005, Abrahamsson 2005, Lundell 2008, Li 2007, Zollner 2007, Lee 2008, Sanyal 2007, Wooton-Kee 2008, Liu 2008, Pathak 2013]
- cytochrome P-450 LM4; Oryctolagus cuniculus [Hansson 1980]
- cytochrome P450 8B1; Homo sapiens [Zhang 2001]
- HCO 12alpha-hydroxylase; Oryctolagus cuniculus, Rattus norvegicus [Eggertsen 1996, Noshiro 1985]
- sterol 12alpha hydroxylase; Homo sapiens [Sanyal 2007]
- sterol 12alpha-hydroxylase; Sus scrofa, Rattus norvegicus, Homo sapiens, Oryctolagus cuniculus, Mus musculus [Lundell 2003, Vlahcevic 2000, Wang 2005, Eggertsen 1996, Murphy 2005, Wang 2007, Sehayek 2006, Chen 2005, Abrahamsson 2005, Lee 2008, Wooton-Kee 2008, Liu 2008, Pathak 2013]
- sterol 12alpha-hydroxylase (ambiguous); Homo sapiens [Zhang 2001]
- sterol 12alpha-hydroxylase CYP8B1; Mus musculus, Rattus norvegicus [Yang 2004]
- sterol 12alpha-hydroxylase/CYP8b1; Rattus norvegicus [del Castillo-Olivares 2000]

References:
[Jahan 2005] Jahan, A.; Chiang, J.Y. Cytokine regulation of human sterol 12alpha-hydroxylase (CYP8B1) gene (2005), Am. J. Physiol., 288, G685-695.
[Yang 2004] Yang, Y.; Eggertsen, G.; Gafvels, M.; Andersson, U.; Einarsson, C.; Bjorkhem, I.; Chiang, J.Y. Mechanisms of cholesterol and sterol regulatory element binding protein regulation of the sterol 12alpha-hydroxylase gene (CYP8B1) (2004), Biochem. Biophys. Res. Commun., 320, 1204-1210.
[Andersson 1998] Andersson, U.; Eggertsen, G.; Bjorkhem, I. Rabbit liver contains one major sterol 12alpha-hydroxylase with broad substrate specificity (1998), Biochim. Biophys. Acta, 1389, 150-154.
[Andersson 1999] Andersson, U.; Yang, Y.Z.; Bjorkhem, I.; Einarsson, C.; Eggertsen, G.; Gafvels, M. Thyroid hormone suppresses hepatic sterol 12alpha-hydroxylase (CYP8B1) activity and messenger ribonucleic acid in rat liver: failure to define known thyroid hormone response elements in the gene (1999), Biochim. Biophys. Acta, 1438, 167-174.
[Yang 2002] Yang, Y.; Zhang, M.; Eggertsen, G.; Chiang, J.Y. On the mechanism of bile acid inhibition of rat sterol 12alpha-hydroxylase gene (CYP8B1) transcription: roles of alpha-fetoprotein transcription factor and hepatocyte nuclear factor 4alpha (2002), Biochim. Biophys. Acta, 1583, 63-73.
[Lundell 2003] Lundell, K.; Wikvall, K. Gene structure of pig sterol 12alpha-hydroxylase (CYP8B1) and expression in fetal liver: comparison with expression of taurochenodeoxycholic acid 6alpha-hydroxylase (CYP4A21) (2003), Biochim. Biophys. Acta, 1634, 86-96.
[Kimura 1988] Kimura, K.; Ogura, M. Effect of streptozotocin-induced diabetes on the activity of 7alpha-hydroxy-4-cholesten-3-one-specific 12alpha-hydroxylase in rats (1988), Biol. Chem. Hoppe-Seyler, 369, 1117-1120.
[Vlahcevic 2000] Vlahcevic, Z.R.; Eggertsen, G.; Bjorkhem, I.; Hylemon, P.B.; Redford, K.; Pandak, W.M. Regulation of sterol 12alpha-hydroxylase and cholic acid biosynthesis in the rat (2000), Gastroenterology, 118, 599-607.
[Wang 2005] Wang, J.; Greene, S.; Eriksson, L.C.; Rozell, B.; Reihner, E.; Einarsson, C.; Eggertsen, G.; Gafvels, M. Human sterol 12alpha-hydroxylase (CYP8B1) is mainly expressed in hepatocytes in a homogenous pattern (2005), Histochem. Cell Biol., 123, 441-446.
[Hansson 1980] Hansson, R.; Wikvall, K. Hydroxylations in biosynthesis and metabolism of bile acids. Catalytic properties of different cytochrome P-450 (1980), J. Biol. Chem., 255, 1643-1649.
[Murakami 1982] Murakami, K.; Okada, Y.; Okuda, K. Purification and characterization of 7alpha-hydroxy-4-cholesten-3-one 12alpha-monooxygenase (1982), J. Biol. Chem., 257, 8030-8035.
[Ishida 1992] Ishida, H.; Noshiro, M.; Okuda, K.; Coon, M.J. Purification and characterization of 7alpha-hydroxy-4-cholesten-3-one 12alpha-hydroxylase (1992), J. Biol. Chem., 267, 21319-21323.
[Eggertsen 1996] Eggertsen, G.; Olin, M.; Andersson, U.; Ishida, H.; Kubota, S.; Hellman, U.; Okuda, K.I.; Bjorkhem, I. Molecular cloning and expression of rabbit sterol 12alpha-hydroxylase (1996), J. Biol. Chem., 271, 32269-32275.
[del Castillo-Olivares 2000] del Castillo-Olivares, A.; Gil, G. alpha1-Fetoprotein transcription factor is required for the expression of sterol 12alpha-hydroxylase, the specific enzyme for cholic acid synthesis. Potential role in the bile acid-mediated regulation of gene transcription (2000), J. Biol. Chem., 275, 17793-17799.
[Zhang 2001] Zhang, M.; Chiang, J.Y. Transcriptional regulation of the human sterol 12alpha-hydroxylase gene (CYP8B1): roles of heaptocyte nuclear factor 4alpha in mediating bile acid repression (2001), J. Biol. Chem., 276, 41690-41699.
[Gustafsson 1985] Gustafsson, J. Bile acid synthesis during development. Mitochondrial 12alpha-hydroxylation in human fetal liver (1985), J. Clin. Invest., 75, 604-607.
[Inoue 2006] Inoue, Y.; Yu, A.M.; Yim, S.H.; Ma, X.; Krausz, K.W.; Inoue, J.; Xiang, C.C.; Brownstein, M.J.; Eggertsen, G.; Bjorkhem, I.; Gonzalez, F.J. Regulation of bile acid biosynthesis by hepatocyte nuclear factor 4alpha (2006), J. Lipid Res., 47, 215-227.
[Noshiro 1985] Noshiro, M.; Ishida, H.; Hayashi, S.; Okuda, K. Assays for cholesterol 7alpha-hydroxylase and 12alpha-hydroxylase using high performance liquid chromatography (1985), Steroids, 45, 539-550.
[Murphy 2005] Murphy, C.; Parini, P.; Wang, J.; Bjoerkhem, I.; Eggertsen, G.; Gafvels, M. Cholic acid as key regulator of cholesterol synthesis, intestinal absorption and hepatic storage in mice (2005), Biochim. Biophys. Acta, 1735, 167-175.
[Wang 2007] Wang, J.; Olin, M.; Rozell, B.; Bjoerkhem, I.; Einarsson, C.; Eggertsen, G.; Gafvels, M. Differential hepatocellular zonation pattern of cholesterol 7alpha-hydroxylase (Cyp7a1) and sterol 12alpha-hydroxylase (Cyp8b1) in the mouse (2007), Histochem. Cell Biol., 127, 253-261.
[Sehayek 2006] Sehayek, E.; Hagey, L.R.; Fung, Y.Y.; Duncan, E.M.; Yu, H.J.; Eggertsen, G.; Bjoerkhem, I.; Hofmann, A.F.; Breslow, J.L. Two loci on chromosome 9 control bile acid composition: evidence that a strong candidate gene, Cyp8b1, is not the culprit (2006), J. Lipid Res., 47, 2020-2027.
[Chen 2005] Chen, W.; Suruga, K.; Nishimura, N.; Gouda, T.; Lam, V.N.; Yokogoshi, H. Comparative regulation of major enzymes in the bile acid biosynthesis pathway by cholesterol, cholate and taurine in mice and rats (2005), Life Sci., 77, 746-757.
[Abrahamsson 2005] Abrahamsson, A.; Gafvels, M.; Reihner, E.; Bjoerkhem, I.; Einarsson, C.; Eggertsen, G. Polymorphism in the coding part of the sterol 12alpha-hydroxylase gene does not explain the marked differences in the ratio of cholic acid and chenodeoxycholic acid in human bile (2005), Scand. J. Clin. Lab. Invest., 65, 595-600.
[Ellis 2006] Ellis, E.C. Suppression of bile acid synthesis by thyroid hormone in primary human hepatocytes (2006), World J. Gastroenterol., 12, 4640-4645.
[Lundell 2008] Lundell, K.; Wikvall, K. Species-specific and age-dependent bile acid composition: aspects on CYP8B and CYP4A subfamilies in bile acid biosynthesis (2008), Curr. Drug Metab., 9, 323-331.
[Li 2007] Li, Y.; Mezei, O.; Shay, N.F. Human and murine hepatic sterol-12-alpha-hydroxylase and other xenobiotic metabolism mRNA are upregulated by soy isoflavones (2007), J. Nutr., 137, 1705-1712.
[Zollner 2007] Zollner, G.; Wagner, M.; Fickert, P.; Silbert, D.; Gumhold, J.; Zatloukal, K.; Denk, H.; Trauner, M. Expression of bile acid synthesis and detoxification enzymes and the alternative bile acid efflux pump MRP4 in patients with primary biliary cirrhosis (2007), Liver Int., 27, 920-929.
[Lee 2008] Lee, Y.K.; Schmidt, D.R.; Cummins, C.L.; Choi, M.; Peng, L.; Zhang, Y.; Goodwin, B.; Hammer, R.E.; Mangelsdorf, D.J.; Kliewer, S.A. Liver receptor homolog-1 regulates bile acid homeostasis but is not essential for feedback regulation of bile acid synthesis (2008), Mol. Endocrinol., 22, 1345-1356.
[Sanyal 2007] Sanyal, S.; Bavner, A.; Haroniti, A.; Nilsson, L.M.; Lundasen, T.; Rehnmark, S.; Witt, M.R.; Einarsson, C.; Talianidis, I.; Gustafsson, J.A.; Treuter, E. Involvement of corepressor complex subunit GPS2 in transcriptional pathways governing human bile acid biosynthesis (2007), Proc. Natl. Acad. Sci. USA, 104, 15665-15670.
[Wooton-Kee 2008] Wooton-Kee, C.; Cohen, D.; Vore, M. Increased cholesterol 7alpha-hydroxylase expression and size of the bile acid pool in the lactating rat (2008), Am. J. Physiol. Gastrointest. Liver Physiol., 294, G1009-G1016.
[Liu 2008] Liu, Y.; Havinga, R.; VAN DER Leij, F.R.; Boverhof, R.; Sauer, P.J.; Kuipers, F.; Stellaard, F. Dexamethasone exposure of neonatal rats modulates biliary lipid secretion and hepatic expression of genes controlling bile acid metabolism in adulthood without interfering with primary bile acid kinetics (2008), Pediatr. Res., 63, 375-381.
[Pathak 2013] Pathak, P.; Li, T.; Chiang, J.Y. Retinoic acid related orphan receptor alpha regulates diurnal rhythm and fasting induction of sterol 12alpha-hydroxylase in bile acid synthesis (2013), J. Biol. Chem., 288, 37154-37165.